A KEGG ortholog group

Reactions catalysed
* Acetyl-CoA + Deacetylvindoline <=> CoA + Vindoline (R03230)

Pathways
* Indole alkaloid biosynthesis (map00901)
* Metabolic pathways (map01100)
* Biosynthesis of secondary metabolites (map01110)

Modules
* Vinblastine biosynthesis, geissoschizine => vinblastine (M00965)

Functional classification
* Enzymes > 2. Transferases > 2.3  Acyltransferases > 2.3.1  Transferring groups other than aminoacyl groups > 2.3.1.107  this ortholog

Name of this ortholog: deacetylvindoline O-acetyltransferase
KEGG ortholog K12698
Symbol: DAT
EC: 2.3.1.107

Cross-references
* GO: 0047162

References
* Power R et al. Purification and characterization of acetylcoenzyme A: deacetylvindoline 4-O-acetyltransferase from Catharanthus roseus. Arch Biochem Biophys 279:370-6 (1990) PMID:2350183
* St-Pierre B et al. The terminal O-acetyltransferase involved in vindoline biosynthesis defines a new class of proteins responsible for coenzyme A-dependent acyl transfer. Plant J 14:703-13 (1998) PMID:9681034
